Reaction: 5,8-Dihydroxypsoralen <=> 8-Hydroxybergapten
KEGG reaction R12889

Equation
5,8-Dihydroxypsoralen <=> 8-Hydroxybergapten

Compounds
- 5,8-Dihydroxypsoralen (C22444, C11H6O5)
- 8-Hydroxybergapten (C22445, C12H8O5)

Pathways
- Biosynthesis of various plant secondary metabolites (map00999)

Comment
- unclear reaction

References
- Hehmann M et al. Furanocoumarin biosynthesis in Ammi majus L. Cloning of bergaptol O-methyltransferase. Eur J Biochem 271:932-40 (2004) PMID:15009205
